Protein lipoylation via endogenous pathway in Bacteroides thetaiotaomicron (strain ATCC 29148 / DSM 2079 / JCM 5827 / CCUG 10774 / NCTC 10582 / VPI-5482 / E50)

Class: Protein modification

Sub-pathway: protein N(6)-(lipoyl)lysine from octanoyl-[acyl-carrier-protein]
Step 1 of 2: Octanoyltransferase, gene lipB (BT_1089), UniProt Q8A8S8, EC 2.3.1.181
  octanoyl-[ACP] + L-lysyl-[protein] = N(6)-octanoyl-L-lysyl-[protein] + holo-[ACP] + H(+) [RHEA:17665]
  Location: Cytoplasm
  Function: Catalyzes the transfer of endogenously produced octanoic acid from octanoyl-acyl-carrier-protein onto the lipoyl domains of lipoate-dependent enzymes. Lipoyl-ACP can also act as a substrate although octanoyl-ACP is likely to be the physiological substrate.
  Evidence for the pathway: by sequence model
Step 2 of 2: Lipoyl synthase, gene lipA (BT_4192), UniProt Q8A029, EC 2.8.1.8
  [[Fe-S] cluster scaffold protein carrying a second [4Fe-4S](2+) cluster] + N(6)-octanoyl-L-lysyl-[protein] + 2 oxidized [2Fe-2S]-[ferredoxin] + 2 S-adenosyl-L-methionine + 4 H(+) = [[Fe-S] cluster scaffold protein] + N(6)-[(R)-dihydrolipoyl]-L-lysyl-[protein] + 4 Fe(3+) + 2 hydrogen sulfide + 2 5'-deoxyadenosine + 2 L-methionine + 2 reduced [2Fe-2S]-[ferredoxin] [RHEA:16585]
  Cofactors: [4Fe-4S] cluster
  Location: Cytoplasm
  Evidence for the pathway: by sequence model
